Candidate Homo sapiens genes, from OCR of the figure and alias matching: TYK2, JAK2, JAK3, JAK1

Caption: JAK/STAT pathway: the activation of Janus tyrosine kinases (JAK) after cytokine binds to its specific receptor at cell surface results in the phosphorylation of signal transducers and activators of transcription (STATs), which then dimerize and translocate to the nucleus where they can regulate gene transcription. The compound CP-690550 inhibits JAK3 and prevents activation of JAK/STAT pathway
Paper: Modulation of host cell signaling pathways as a therapeutic approach in periodontal disease. João Antonio Chaves de SOUZA, et al. J Appl Oral Sci. 2012 Mar-Apr;20(2):128-138. PMC3894752, F3
Pathway figure: Modulation of host cell signaling pathways as a therapeutic approach in periodontal disease
